Organism: Homo sapiens

Complexes listed under this subunit:
[this subunit] x4 [PDB; PDB:5qj8, PDB:5qk0, PDB:5qjp, PDB:3ac9, PDB:5qk7, PDB:5qja, PDB:5qk9, PDB:2dsb]

Subunit: NUDT5